Trans-4-coumarate biosynthesis in Sorghum bicolor (Sorghum) (Sorghum vulgare)

Class: Phenylpropanoid metabolism

Sub-pathway: trans-4-coumarate from trans-cinnamate
Step 1 of 1: Trans-cinnamate 4-monooxygenase, gene CYP73A33, UniProt Q94IP1, EC 1.14.14.91
  (E)-cinnamate + reduced [NADPH--hemoprotein reductase] + O2 => (E)-4-coumarate + oxidized [NADPH--hemoprotein reductase] + H2O + H(+) [RHEA:10608] PMID:32332088
  Cofactors: heme
  Location: Membrane; Single-pass membrane protein
  Evidence for the pathway: curator inference
